NO, H2S, and HNO on heart contractile function
Interaction of Hydrogen Sulfide with Nitric Oxide in the Cardiovascular System. B. V. Nagpure, et al. Oxid Med Cell Longev. 2016;2016:6904327. PMC4657111, F3

Effects of NO, H2S, and HNO on heart contractile function. The negative inotropic effect of NO is mediated mainly by cGMP-PKG pathway in CVS. Exogenous NO is believed to act via direct phosphorylation of LTCC and cardiac contractile proteins such as troponin 1. The effect of endogenous NO depends on the source. eNOS-generated NO acts via cGMP dependent pathway. nNOS-generated NO S-nitrosylates ryanodine receptors of sarcoplasmic reticulum. H2S also exerts negative effect on cardiac contractility via (1) opening of KATP channels, (2) blockade of LTCC, and (3) inhibition of cAMP signaling pathway. Interestingly, the intermediate product, nitroxyl (HNO), produces positive inotropic effect. The possible underlying mechanisms of action include stimulation of calcitonin gene-related peptide signaling and enhancing cardiac sarcoplasmic reticulum Ca2+ cycling.
